Organism: Homo sapiens
Source: UniProt family, family

Members (6):
1. SLITRK1, SLITRK2, SLITRK3, SLITRK4, SLITRK5, SLITRK6

Category: SLITRK